Type: microRNA
Organism: Homo sapiens

Targets:
- [this microRNA] represses the expression of CCND1 by post transcriptional regulation (indirect). PMID 25173582
- [this microRNA] represses the expression of MYCN by post transcriptional regulation (indirect). PMID 25173582
- [this microRNA] represses the expression of SMO by post transcriptional regulation. PMID 25173582

Regulator: hsa-miR-326
Identifier: URS00000A939F_9606